A KEGG ortholog group

Diseases:
- Pontocerebellar hypoplasia (H00897)

Functional classification:
- KEGG Orthology (KO) > Brite Hierarchies > Protein families: genetic information processing > Transfer RNA biogenesis
- Transfer RNA biogenesis > Eukaryotic type > tRNA spricing factors > tRNA splicing endonuclease complex

The ortholog described above: tRNA-splicing endonuclease subunit Sen54
KEGG ortholog K15326
Symbol: TSEN54

Genes in model organisms:
- Homo sapiens (human): TSEN54
- Mus musculus (house mouse): Tsen54
- Drosophila melanogaster (fruit fly): Tsen54
- Saccharomyces cerevisiae (budding yeast): SEN54
- Arabidopsis thaliana (thale cress): AT3G02370, AT3G57360
- Rattus norvegicus (rat): Tsen54
- Danio rerio (zebrafish): tsen54
- Schizosaccharomyces pombe (fission yeast): sen54
- Oryza sativa japonica (Japanese rice): 4347501

References:
- Kasher PR et al. Impairment of the tRNA-splicing endonuclease subunit 54 (tsen54) gene causes neurological abnormalities and larval death in zebrafish models of pontocerebellar hypoplasia. Hum Mol Genet 20:1574-84 (2011) doi:10.1093/hmg/ddr034
- Paushkin SV et al. Identification of a human endonuclease complex reveals a link between tRNA splicing and pre-mRNA 3' end formation. Cell 117:311-21 (2004) doi:10.1016/S0092-8674(04)00342-3
